Heme O biosynthesis in Bacillus cereus (strain G9842)

Class: Porphyrin-containing compound metabolism

Sub-pathway: heme O from protoheme
Step 1 of 1: Protoheme IX farnesyltransferase, gene ctaB (BCG9842_B1192), UniProt B7IVI2, EC 2.5.1.141
  heme b + (2E,6E)-farnesyl diphosphate + H2O = Fe(II)-heme o + diphosphate [RHEA:28070]
  Location: Cell membrane; Multi-pass membrane protein
  Evidence for the pathway: by sequence model
